MNXR186895: reaction in the MetaNetX namespace

Reaction: 2'-hydroxygenistein + Flavin + H2O = genistein + Reduced flavin + O2
Not balanced or not checked.
Compounds:
- 2'-hydroxygenistein (MNXM101549; chebi:140306), C15H9O6, charge -1, SMILES O=C1C(C2=C(O)C=C(O)C=C2)=COC2=CC([O-])=CC(O)=C12
- Flavin (MNXM729101; seedM:cpd11630), C12H9N4O2*, charge 0, SMILES [*]N1C2=CC(C)=C(C)C=C2N=C2C(=O)NC(=O)N=C21
- H2O (WATER; mnx:WATER), H2O, charge 0, SMILES [H]O[H]
- genistein (MNXM1476; chebi:74224), C15H9O5, charge -1, SMILES O=C1C(C2=CC=C(O)C=C2)=COC2=C1C(O)=CC([O-])=C2
- Reduced flavin (MNXM728242; seedM:cpd21035), C12H11N4O2*, charge 0, SMILES [*]N1C2=CC(C)=C(C)C=C2NC2C(=O)NC(=O)N=C21
- O2 (MNXM735438; chebi:15379), O2, charge 0, SMILES O=O

The same reaction in each source database:
- ModelSEED rxn46478: O2 + Genistein + Reduced flavin = H2O + H+ + 2'-Hydroxygenistein + Flavin
